CPD-17997 (cpd36063) in ModelSEED biochemistry

formula C29H43N2O9PRS, charge -2; SMILES *[NH2+][C@@H](COP(=O)([O-])OCC(C)(C)[C@@H](O)C(=O)NCCC(=O)NCCSC(=O)C(C)C(=O)/C=C/C(C)=C/C=C/C(C)=C/C(C)=C/C)C(*)=O

Synonyms: a (5E,7E,9E,11E,13E)-3,7,11,13-tetramethylpentadeca-5,7,9,11,13-pentaene-2,4-dioyl-ACP; a (5E,7E,9E,11E,13E)-3,7,11,13-tetramethylpentadeca-5,7,9,11,13-pentaene-2,4-dioyl-[acp]

MetaCyc CPD-17997

Formed in:
- 5 NADPH + 4 S-Adenosyl-L-methionine + Acetyl-CoA + 6 H+ + 6 Malonyl-CoA + ACP <=> 5 H2O + 5 NADP + 7 CoA + 6 CO2 + 4 S-Adenosyl-homocysteine + CPD-17997 (rxn45344)
Consumed in:
- ATP + L-Tyrosine + CPD-17997 <=> PPi + AMP + ACP + fusaridione A (rxn42865)